Vitamin B6 Metabolism in Homo sapiens
Subsystem of Bordbar2011_HumanErythrocyte_MetabolicNetwork (BioModels MODEL1106080000), a genome-scale metabolic model of Homo sapiens. It holds 8 reactions and 4 genes.

- ATP + Pyridoxamine → ADP + H+ + Pyridoxamine 5'-phosphate in the cytoplasm. pyridoxamine kinase (EC 2.7.1.35), encoded by PdxK.1.
- H2O + O2 + Pyridoxamine 5'-phosphate → Hydrogen peroxide + Ammonium + Pyridoxal 5'-phosphate in the cytoplasm. pyridoxamine 5'-phosphate oxidase (EC 1.4.3.5), encoded by PnpO.1.
- O2 + Pyridoxine 5'-phosphate ⇌ Hydrogen peroxide + Pyridoxal 5'-phosphate in the cytoplasm. pyridoxine 5'-phosphate oxidase, encoded by PnpO.1.
- H2O + Pyridoxal 5'-phosphate → Phosphate + Pyridoxal in the cytoplasm. Pyridoxal 5-phosphate phosphatase (EC 3.1.3.74), encoded by PdxP.1.
- H2O + O2 + Pyridoxal → 4-Pyridoxate + Hydrogen peroxide in the cytoplasm. pyridoxal dehydrogenase (EC 1.2.3.8), encoded by Aox1.1.
- ATP + Pyridoxal → ADP + H+ + Pyridoxal 5'-phosphate in the cytoplasm. pyridoxal kinase (EC 2.7.1.35), encoded by PdxK.1.
- H2O + Pyridoxine 5'-phosphate → Phosphate + Pyridoxine in the cytoplasm. Pyridoxine 5-phosphate phosphatase (EC 3.1.3.74), encoded by PdxP.1.
- ATP + Pyridoxine → ADP + H+ + Pyridoxine 5'-phosphate in the cytoplasm. pyridoxine kinase (EC 2.7.1.35), encoded by PdxK.1.

Genes: PnpO.1, PdxP.1, PdxK.1, Aox1.1